Organism: Mycolicibacterium paratuberculosis (strain ATCC BAA-968 / K-10) (Mycobacterium paratuberculosis)

Member: Coproporphyrin III ferrochelatase, gene cpfC (MAP_1211), UniProt Q740Y1, EC 4.99.1.9
  coproporphyrin III + Fe(2+) => Fe-coproporphyrin III + 2 H(+) [RHEA:49572]
  Location: Cytoplasm
  Evidence for the pathway: by sequence model

Pathway: protoheme biosynthesis (porphyrin-containing compound metabolism) in Mycolicibacterium paratuberculosis (strain ATCC BAA-968 / K-10) (Mycobacterium paratuberculosis).
